Nup214 (MGI:MGI:1095411)
Organism: Mus musculus
Type: Gene Ontology causal activity model

Annotated activities:
- Nup214 acts causally upstream of or within mRNA export from nucleus (occurs in epiblast cell) [PMID 8896451]
- Nup214 acts causally upstream of or within regulation of cell cycle (occurs in epiblast cell) [PMID 8896451]
- Nup214 acts causally upstream of or within protein import into nucleus (occurs in epiblast cell) [PMID 8896451]
- Nup214 acts causally upstream of or within protein export from nucleus [GO_REF:0000008]
- Nup214 has structural constituent of nuclear pore; occurs in epiblast cell [PMID 8896451]